hsa-miR-768-3p
Homo sapiens, miRTarBase

Content: experimentally tested microRNA to target interactions; genes are those of the organism named

Repressed targets with strong evidence (1):
- EIF4E (eukaryotic translation initiation factor 4E): Luciferase reporter assay, qRT-PCR, Western blot; PMID 23770856
